Mathematical modeling and qualitative analysis of insulin therapies (CellML model, repository ModelEngineering/ExplorerSB)

Publication: PMID 17610909

This CellML version of the model has been checked in COR and OpenCell. The units are consistent and the model runs to partially recreate the published results. The infusion of glucose and insulin, and the insulin response, are the same as in the paper, but the glucose oscillations are different - this may be because the time delays in the original model can not be included in the CellML model.
Abstract: Several insulin therapies are widely in clinical use with the basic strategy that mimics insulin secretion in a normal glucose-nsulin endocrine metabolic regulatory system. In this paper, we model the insulin therapies using a delay differential equation model. We study the dynamics of the model both qualitatively and quantitatively. The analytical results show the existence and uniqueness of a stable periodic solution that corresponds to ultradian insulin secretion oscillations. Numerically we simulate the insulin administration based on our model. The numerical simulation results are in agreement with findings of clinical studies.
The complete original paper reference is cited below:
Mathematical modeling and qualitative analysis of insulin therapies, Haiyan Wang, Jiaxu Li, and Yang Kuang, 2007, Mathematical Biosciences 210, 17-33. PubMed ID: 17610909

Component G
  values: G = 150 mg per litre
  d(G)/dtime = Gin + 1 * f5_I - (1 * f2_G + f3_G * f4_I)
  Gin = {0.05 + 5 / 15 * time if time < 15 and time >= 0; 0.05 + 5 * (45 - time) / (45 - 15) if time < 45 and time >= 15; 0.05 if time <= 240 and time >= 45; 0.05 + 5 / 255 * time if time > 240 and time < 255; 0.05 + 5 * (285 - time) / (285 - 255) if time < 285 and time >= 255; 0.05 if time <= 480 and time >= 285; 0.05 + 5 / 495 * time if time < 495 and time > 480; 0.05 + 5 * (525 - time) / (525 - 495) if time < 525 and time >= 495; 0.05 if time <= 720 and time >= 525; 0.05 + 5 / 735 * time if time > 720 and time < 735; 0.05 + 5 * (765 - time) / (765 - 735) if time < 765 and time >= 735; 0.05 if time <= 960 and time >= 765}
Component I
  values: I = 5 mU per litre
  d(I)/dtime = Iin - di * I
  Iin = {0.25 if time <= 30 and time >= 0; 0.25 + 1 * (1 + (time - 120) / 90) if time < 120 and time >= 30; 0.25 + 1 * (1 - 0.5 * (time - 120) / 120) if time < 240 and time >= 120; 0.25 + 0.5 * (1 - (time - 240) / 240) if time <= 480 and time >= 240; 0.25 if time < 530 and time > 480; 0.25 + 1 * (1 + (time - 620) / 90) if time < 620 and time >= 530; 0.25 + 1 * (1 - 0.5 * (time - 620) / 120) if time < 740 and time >= 620; 0.25 + 0.5 * (1 - (time - 740) / 240) if time <= 980 and time >= 740}
Component f2_G
  f2_G = Ub * (1 - exp((-G) / (C2 * Vg * 1)))
Component f3_G
  f3_G = G / (C3 * Vg)
Component f4_I
  f4_I = U0 + (Um - U0) / (1 + exp((-beta) * ln(I / (C4 * (1 / Vi + 1 / (0.2 * ti))))))
Component f5_I
  f5_I = Rg / (1 + exp(alpha * I / (1 * (1 * Vp - C5))))
Component model_parameters
  values: Vg = 10 litre, Vp = 3 litre, Vi = 11 litre, ti = 100 minute, U0 = 40 mg per minute, Um = 940 mg per minute, alpha = 0.29 litre per mU, beta = 1.77, C2 = 144 mg per litre, C3 = 1000 mg per litre, C4 = 80 mU per litre, C5 = 26 mU per litre, Ub = 72 mg per minute, Rg = 180 mg per minute, di = 0.0107 first order rate constant